Automatic matches of the figure's words to Homo sapiens gene names (unchecked): ORAI1, STIM1, ITPR1, HOMER2, AKAP5, TAB1, LRRK2, TAB2, DYRK1A

Caption: Schematic representation of the calcineurin/NFAT signaling pathway and the miRNAs involved in feedback loops to modulate the pathway activities. All the selected 23 genes associated with the calcineurin/NFAT signaling pathway in humans have miRNAs targeting those genes which are involved in feedback loops to regulate the calcineurin/NFAT signaling pathway.
Paper: Micro-RNA Feedback Loops Modulating the Calcineurin/NFAT Signaling Pathway. Shichina Kannambath. Noncoding RNA. 2016 Jun;2(2):3. PMC5831902, F3
Pathway figure: The calcineurin/NFAT signaling pathway and the miRNAs involved in feedback loops to modulate the pathway activities
